Oxidoreductases; Acting on the CH-CH group of donors; With NAD(+) or NADP(+) as acceptor
Rhea reaction RHEA:79503

Enzyme classification: EC 1.3.1.130, Oxidoreductases; Acting on the CH-CH group of donors; With NAD(+) or NADP(+) as acceptor
Equation: 3-(3,4-dihydroxyphenyl)propanoate + NAD(+) = (E)-caffeate + NADH + H(+)
Participants:
- 3-(3,4-dihydroxyphenyl)propanoate: CHEBI:58744; formula C9H9O4, charge -1; SMILES O=C([O-])CCc1ccc(O)c(O)c1
- NAD(+) [NAD(1−)]: CHEBI:57540; formula C21H26N7O14P2, charge -1; SMILES NC(=O)c1ccc[n+]([C@@H]2O[C@H](COP(=O)([O-])OP(=O)([O-])OC[C@H]3O[C@@H](n4cnc5c(N)ncnc54)[C@H](O)[C@@H]3O)[C@@H](O)[C@H]2O)c1
- (E)-caffeate [trans-caffeate]: CHEBI:57770; formula C9H7O4, charge -1; SMILES O=C([O-])/C=C/c1ccc(O)c(O)c1
- NADH [NADH(2−)]: CHEBI:57945; formula C21H27N7O14P2, charge -2; SMILES NC(=O)C1=CN([C@@H]2O[C@H](COP(=O)([O-])OP(=O)([O-])OC[C@H]3O[C@@H](n4cnc5c(N)ncnc54)[C@H](O)[C@@H]3O)[C@@H](O)[C@H]2O)C=CC1
- H(+) [hydron]: CHEBI:15378; formula H, charge 1; SMILES [H+]
Reaction SMILES (left to right): O=C([O-])CCC1=CC=C(O)C(O)=C1.NC(=O)C1=CC=C[N+]([C@@H]2O[C@H](COP(=O)([O-])OP(=O)([O-])OC[C@H]3O[C@@H](N4C=NC5=C4N=CN=C5N)[C@H](O)[C@@H]3O)[C@@H](O)[C@H]2O)=C1>>O=C([O-])/C=C/C1=CC(O)=C(O)C=C1.NC(=O)C1=CN([C@@H]2O[C@H](COP(=O)([O-])OP(=O)([O-])OC[C@H]3O[C@@H](N4C=NC5=C4N=CN=C5N)[C@H](O)[C@@H]3O)[C@@H](O)[C@H]2O)C=CC1.[H+]
Status: approved, chemically balanced.
Cross-references: MetaCyc RXN-25609

Enzymes curated in Swiss-Prot (1 proteins, 1 organisms):
- Vibrio ruber (strain DSM 16370 / JCM 11486 / BCRC 17186 / CECT 7878 / LMG 23124 / VR1): crdB, NADH:(hydroxy)cinnamate reductase subunit CrdB (A0A1R4LHH9; physiological direction right-to-left; experimental; PMID:38622093)

Literature: PMID:29776925, PMID:39521943, PMID:38622093
